Organism: Staphylococcus aureus (strain NCTC 8325 / PS 47)

Member: Formate--tetrahydrofolate ligase, gene fhs (SAOUHSC_01845), UniProt Q2G296, EC 6.3.4.3
  (6S)-5,6,7,8-tetrahydrofolate + formate + ATP = (6R)-10-formyltetrahydrofolate + ADP + phosphate [RHEA:20221]
  Evidence for the pathway: by sequence model
Member: Bifunctional protein FolD, gene folD (SAOUHSC_01007), UniProt Q2FZJ6, EC 1.5.1.5, 3.5.4.9
  (6R)-5,10-methylene-5,6,7,8-tetrahydrofolate + NADP(+) = (6R)-5,10-methenyltetrahydrofolate + NADPH [RHEA:22812]
  (6R)-5,10-methenyltetrahydrofolate + H2O = (6R)-10-formyltetrahydrofolate + H(+) [RHEA:23700]
  Function: Catalyzes the oxidation of 5,10-methylenetetrahydrofolate to 5,10-methenyltetrahydrofolate and then the hydrolysis of 5,10-methenyltetrahydrofolate to 10-formyltetrahydrofolate.
  Evidence for the pathway: by sequence model
Member: Serine hydroxymethyltransferase, gene glyA (SAOUHSC_02354), UniProt Q2FWE5, EC 2.1.2.1
  (6R)-5,10-methylene-5,6,7,8-tetrahydrofolate + glycine + H2O = (6S)-5,6,7,8-tetrahydrofolate + L-serine [RHEA:15481]
  Cofactors: pyridoxal 5'-phosphate
  Location: Cytoplasm
  Function: Catalyzes the reversible interconversion of serine and glycine with tetrahydrofolate (THF) serving as the one-carbon carrier. This reaction serves as the major source of one-carbon groups required for the biosynthesis of purines, thymidylate, methionine, and other important biomolecules. Also exhibits THF-independent aldolase activity toward beta-hydroxyamino acids, producing glycine and aldehydes, via a retro-aldol mechanism.
  Evidence for the pathway: by sequence model

Pathway: tetrahydrofolate interconversion (one-carbon metabolism) in Staphylococcus aureus (strain NCTC 8325 / PS 47).
